Oasl2 (MGI:MGI:1344390)
Organism: Mus musculus
Type: Gene Ontology causal activity model

Annotated activities:
- Oasl2 has 2'-5'-oligoadenylate synthetase activity [direct assay: PMID 12396720]
- Oasl2 has double-stranded RNA binding [direct assay: PMID 12396720]